A glycan

Properties
* Mass: 997.9
* Composition: (Gal)1 (GalNAc)1 (Neu5Gc)2

The glycan described above: PSGP
KEGG glycan G01177
Also called: polysialoglycoprotein; (Gal)1 (GalNAc)1 (Neu5Gc)2

Cross-references
* CCSD
* :
* 599
* 8303
* 9060
* 11667
* 32501
* GlyTouCan:
* G55223IP
* JCGGDB:
* JCGG-STR008562
